Probable protein deglycase (yajL, b0424, UniProt Q46948)

Organism: Escherichia coli K-12 MG1655
EC: 3.1.2.-, 3.5.1.-, 3.5.1.124
General function: ribosome biogenesis
Specific function: Protein deglycase that repairs methylglyoxal- and glyoxal-glycated amino acids and proteins, and releases repaired proteins and lactate or glycolate, respectively. Deglycates cysteines, arginines and lysines residues in proteins, and thus reactivates these proteins by reversing glycation by glyoxals. Acts on early glycation intermediates (hemithioacetals and aminocarbinols), preventing the formation of advanced glycation endproducts (AGE) (PubMed:25416785) (By similarity). Displays a covalent chaperone activity with sulfenylated thiol proteins by forming mixed disulfides with members of the thiol proteome, and preferentially with sulfenylated cellular proteins, upon oxidative stress; these mixed disulfides can be subsequently reduced by low-molecular-weight thiols to regenerate YajL and reduced proteins (PubMed:22157000, PubMed:22321799). Involved in biogenesis of ribosomal proteins, probably as a ribosomal protein-folding chaperone. Confers resistance to oxidative stress. The chaperone activity reported for YajL is probably recruited to execute its deglycase activity, to interact with non-native glycated proteins and gain access to partially buried glycated sites.

Gene Ontology:
Function: cellular response to oxidative stress; hydrolase activity; protein refolding; response to heat; ribosome biogenesis